Pathway figure: Conceptual diagram of the effects of methyl jasmonate (MeJA) and methyl-Beta-cyclodextrin (MBCD) on pigments and terpenes biosynthesis in C
Paper: Methyl Jasmonate and Methyl-β-Cyclodextrin Individually Boost Triterpenoid Biosynthesis in Chlamydomonas Reinhardtii UVM4. Audrey S. Commault, et al. Pharmaceuticals (Basel). 2021 Feb;14(2):125. PMC7915139, F3
Candidate Homo sapiens genes, from OCR of the figure and alias matching: SPX, CHIA, CHRDL1

Caption: Conceptual diagram of the effects of methyl jasmonate (MeJA) and methyl-β-cyclodextrin (MβCD) on pigments and terpenes biosynthesis in C. reinhardtii UVM4, based on the results of this study. Ergosterol and 7-dehydroporiferasterol are the predominant sterols in the cell membrane of C. reinhardtii []. The cell wall is not shown as the strain UVM4 is cell-wall deficient. Triterpenes biosynthesis occurs in the endoplasmic reticulum (ER). In plants, MeJA triggers a transcriptional re-arrangement in the nucleus, which then starts a coordinated transcriptional response leading to an up-regulation of the MEP pathway and an oxidative stress. A similar response has been observed in C. reinhardtii, although it lacks orthologs of key genes involved in MeJA signaling in plants []. The red and blue arrows indicate an increase and decrease in metabolites abundance compared to untreated cells, respectively. Dashed arrows indicate multiple enzymatic steps. MEP: 2-C-methyl-D-erythritol 4-phosphate; ROS: reactive oxygen species; Chl: chlorophyll; FPP: farnesyl diphosphate.
